Organism: Pseudomonas aeruginosa PAO1
Location: Cytoplasmic
General function: metabolic process
Specific function: oxidoreductase activity

Protein: probable short-chain dehydrogenase (PA4148)